(-)-Laudanidine (cpd06450) in ModelSEED biochemistry

formula C20H26NO4, charge 1, mass 343.0; SMILES COc1ccc(C[C@@H]2c3cc(OC)c(OC)cc3CC[NH+]2C)cc1O; InChIKey MPYHGNAJOKCMAQ-MRXNPFEDSA-O

Synonyms: (1R)-1-(3-hydroxy-4-methoxybenzyl)-6,7-dimethoxy-2-methyl-1,2,3,4-tetrahydroisoquinolinium; (R)-laudanine; (R)-Laudanine; 5-[((1R)-6,7-Dimethoxy-2-methyl-1,2,3,4-tetrahydroisoquinolin-1-yl)methyl]-2-methoxyphenol

KEGG C09555; MetaCyc CPD-15937; ChEBI 76001

Formed in:
- S-Adenosyl-L-methionine + (+)-Reticuline <=> S-Adenosyl-homocysteine + H+ + (-)-Laudanidine (rxn15789, EC 2.1.1.-)
- S-Adenosyl-L-methionine + (R)-Reticuline <=> S-Adenosyl-homocysteine + H+ + (-)-Laudanidine (rxn15790, EC 2.1.1.-, 2.1.1.291)